Organism: Mus musculus

Ligands in cell-cell communication lists:
1. Bmp2 (Bone morphogenetic protein 2): listed by Baccin 2020, NicheNet v1; predicted; Cytokine; secreted ligand; curators' verdict: not expressed
2. Bmp6 (Bone morphogenetic protein 6): listed by NicheNet v1; predicted

Receptor: Hfe2